Level of organisation: Cellular
Component: process inflammatory response (GO:0006954), action increased
Upstream events: persistent, cytotoxicity (pleura or peritoneum)
Downstream events: Increased, secretion of local growth factors

Name: Increased, inflammation
Key event 1087, AOP-Wiki

Part of:
- Chronic cytotoxicity of the serous membrane leading to pleural/peritoneal mesotheliomas in the rat. (AOP 171, as key event)